Pathway: dUMP biosynthesis
Organism: Francisella tularensis subsp. holarctica (strain LVS)

Class: Pyrimidine metabolism

Sub-pathway: dUMP from dCTP (dUTP route)
Step 1 of 2: dCTP deaminase, gene dcd (FTL_1208), UniProt Q2A311, EC 3.5.4.13
  dCTP + H2O + H(+) = dUTP + NH4(+) [RHEA:22680]
  Function: Catalyzes the deamination of dCTP to dUTP.
  Evidence for the pathway: by sequence model
Step 2 of 2: Deoxyuridine 5'-triphosphate nucleotidohydrolase, gene dut (FTL_0230), UniProt Q2A5H6, EC 3.6.1.23
  dUTP + H2O = dUMP + diphosphate + H(+) [RHEA:10248]
  Cofactors: Mg(2+)
  Function: This enzyme is involved in nucleotide metabolism: it produces dUMP, the immediate precursor of thymidine nucleotides and it decreases the intracellular concentration of dUTP so that uracil cannot be incorporated into DNA.
  Evidence for the pathway: by sequence model
